# hsa-miR-489-3p

Organism: Mus musculus
Source: miRTarBase
Content: experimentally tested microRNA to target interactions; genes are those of the organism named

Weak evidence from HITS-CLIP聽, PMID 24038734 (1):
- Rab1a (RAB1A, member RAS oncogene family)
